A compound

Properties:
Formula: C6H8O5R2

Reactions:
Acyl-CoA + 1-Alkyl-2-acetyl-sn-glycerol <=> CoA + this compound (R04363, EC 2.3.1.125)

Pathways:
Ether lipid metabolism (map00565)

Classification:
Lipids > GL  Glycerolipids > GL03 Triradylglycerols > GL0302 Alkyldiacylglycerols

The compound described above: 1-O-Alkyl-2-acetyl-3-acyl-sn-glycerol
KEGG compound C04361
Also called: 2-Acetyl-1-O-alkyl-3-acyl-sn-glycerol

Comment:
Generic compound in reaction hierarchy

Cross-references:
PubChem: 7007
ChEBI: 17473
